Superoxide dismutase [Fe] (sodB, PA4366)

Organism: Pseudomonas aeruginosa PAO1
General function: Involved in superoxide dismutase activity
Specific function: Destroys radicals which are normally produced within the cells and which are toxic to biological systems

Metabolites
Hydrogen ion; Hydrogen peroxide; Oxygen; superoxide; Superoxide anion

Gene Ontology
Function: antioxidant activity; binding; cation binding; ion binding; metal ion binding; superoxide dismutase activity
Process: cellular metabolic process; metabolic process; oxidation reduction; oxygen and reactive oxygen species metabolic process; superoxide metabolic process